choline degradation I

Organisms with evidence: Homo sapiens, Hordeum vulgare, Pseudomonas aeruginosa, Pseudomonas putida, Sinorhizobium meliloti Rm2011
Source: MetaCyc

Reactions in order:
1. choline + an oxidized unknown electron carrier <=> betaine aldehyde + a reduced unknown electron carrier (EC 1.1.99.1; CHD-RXN)
   enzyme: choline dehydrogenase [Homo sapiens], encoded by CHDH (Q8NE62)
   enzyme: choline dehydrogenase [Sinorhizobium meliloti], encoded by betA (R00947); located in membrane
   enzyme: choline monooxygenase [Hordeum vulgare], encoded by CMO (B5UAE1)
   enzyme: choline dehydrogenase, gene not recorded
   enzyme: choline dehydrogenase [Pseudomonas aeruginosa], encoded by betA (PA5372); inhibited by Hg2+, Mn2+, Cu2+, Ag+, iodoacetate, p-chloromercuribenzoate
   enzyme: choline dehydrogenase [Escherichia coli], encoded by betA (b0311); located in cytosol, inner membrane (sensu Gram-negative Bacteria)
   enzyme: choline dehydrogenase [Chromohalobacter salexigens], encoded by betA
2. betaine aldehyde + NAD+ + H2O <=> 2 H+ + glycine betaine + NADH (EC 1.2.1.8; BADH-RXN)
   enzyme: betaine aldehyde dehydrogenase [Arabidopsis thaliana], encoded by ALDH10A9 (At3g48170); located in peroxisome
   enzyme: betaine aldehyde dehydrogenase [Hordeum vulgare], encoded by BADH (Q40024)
   enzyme: betaine aldehyde dehydrogenase [Escherichia coli], encoded by betB (b0312); activated by K+; inhibited by choline (competitive), acetaldehyde (competitive), phenylacetaldehyde (competitive), benzaldehyde (competitive), 3-methylbutanal (competitive), D-glyceraldehyde (competitive), N-dimethylethanolamine (competitive), p-chloromercuribenzoate, N-monomethylethanolamine (competitive), trimethylacetaldehyde (competitive), butyrylcholine (competitive), tetramethylammonium (competitive), Zn2+, Hg2+; located in cytosol
   enzyme: betaine aldehyde dehydrogenase [Sinorhizobium meliloti], encoded by betB (R00948)
   enzyme: betaine aldehyde dehydrogenase [Homo sapiens], encoded by ALDH7A1 (P49419)
   enzyme: betaine aldehyde dehydrogenase, gene not recorded
   enzyme: betaine aldehyde dehydrogenase [Bacillus subtilis], encoded by gbsA (BSU31060); cofactors: NADP+, NAD+; activated by K+ (allosteric), L-proline (allosteric), glycine betaine (allosteric)
   enzyme: betaine aldehyde dehydrogenase [Aspergillus fumigatus A1163], encoded by BADH (B0YA56); located in cytosol
   enzyme: betaine aldehyde dehydrogenase [Spinacia oleracea], encoded by gbsA

Genes (8): CHDH, betA, CMO, ALDH10A9, BADH, betB, ALDH7A1, gbsA

Identifier: CHOLINE-BETAINE-ANA-PWY
Synonyms: choline betaine anabolism
Pathway class: Choline Degradation
Part of: choline-O-sulfate degradation
Expected taxonomic range: Metazoa; Viridiplantae; Pseudomonadota
References: PMID 18429940, 7888620, 6406829, 21769646, 12107149, 3290197, 21793308, 17924116

Summary:
General Background

Bacteria and plants often accumulates choline, since it can easily be converted to glycine betaine, a common osmoprotectant [Le84]. Many organisms can also use choline as a sole source for both carbon and nitrogen by catabolizing it via glycine betaine [PMID 3290197, 6406829] (see glycine betaine degradation I).

While the conversion of choline to glycine betaine for the purpose of accumulating the latter as an osmoprotectant is considered biosynthetic (see glycine betaine biosynthesis I (Gram-negative bacteria), glycine betaine biosynthesis II (Gram-positive bacteria), and glycine betaine biosynthesis III (plants)), the conversion of choline to glycine betaine for the purpose of further catabolism should be considered as a choline degradation pathway. Two such pathways have been demonstrated: Certain Gram-negative bacteria such as Synrhizobium meliloti, as well as some plants, degrade choline to glycine betaine using a combination of two different dehydrogenases (this pathway), while certain Gram-positive bacteria, as well as certain fungi, achieve this by the activity of a single enzyme, choline oxidase (see choline degradation II).

About This Pathway

The conversion of choline to glycine betaine in this pathway is performed by the action of two dehydrogenases. Choline dehydrogenase converts choline to betaine aldehyde, while betaine aldehyde dehydrogenase converts the aldehyde to glycine betaine.

It has been proposed that choline degradation in R. meliloti can be used as a mechanism for osmoregulation. When the bacteria grow at normal osmolarity conditions, they degrade choline, using it as a carbon and nitrogen source. However, under inhibiting osmotical conditions, enzyme activities that lead to glycine betaine degradation decrease, while enzyme activities that convert choline to glycine betaine either remain constant or increase. In this way, a high concentration of glycine betaine can be maintained in osmotically stressed cells [PMID 3290197].

Similarly, while Pseudomonas aeruginosa catabolizes both choline and glycine betaine under low osmolarity conditions, it accumulates the latter under high osmolarity, presumably by down regulating the enzyme glycine betaine transmethylase, which converts glycine betaine to N,N-dimethylglycine (DMG), while maintaining the activity of the enzymes of this pathway [PMID 12107149].

In the plant Hordeum vulgare the formation and accumulation of glycine betaine via choline degradation was studied under salt and low temperature stress conditions [PMID 21769646]. GB accumulation increased under salt stress. The first step is catalyzed by peroxisomal choline monooxygenase (CMO) which converts choline to glycine betaine with NADPH as the co-factor. In barley, interestingly, this enzyme's localization is restricted to perioxisomes whereas in spinach and other higher plants it is localized in the chloroplast. Plant choline degradation pathways differ from bacterial pathways primarily due to the cellular localization of the two enzymes [PMID 18429940]. This in turn determines how and when the enzymes are regulated under stress conditions and during recycling of compounds. Expression pattern of the two enzymes, CMO and betaine aldehyde dehydrogenase (BADH), varied; CMO was abundant in leaves and BADH was abundant in awn and florets [PMID 7888620]. As many plants do not synthesis GB, studies are underway to find out how and where this compound is produced, transported and degraded [PMID 21793308, 17924116] so effective bioengineering strategies can be worked out.
